capsanthin and capsorubin biosynthesis

Organisms with evidence: Aesculus, Asparagus officinalis, Capsicum annuum, Lilium lancifolium
Source: MetaCyc

Reactions in order:
1. antheraxanthin + 2 reduced ferredoxin [iron-sulfur] cluster + 2 H+ + oxygen => violaxanthin + 2 oxidized ferredoxin [iron-sulfur] cluster + H2O (EC 1.14.13.90; RXN-7979)
   enzyme: antheraxanthin epoxidase [Chlamydomonas reinhardtii], encoded by NPQ2 (Q84U73)
   enzyme: antheraxanthin epoxidase [Arabidopsis thaliana], encoded by ABA1 (At5g67030)
   enzyme: antheraxanthin epoxidase [Nicotiana plumbaginifolia], encoded by ABA2 (Q40412); located in chloroplast
   enzyme: antheraxanthin epoxidase [Capsicum annuum], encoded by ABA2 (Q96375); located in chloroplast
2. violaxanthin => capsorubin (EC 5.3.99.8; RXN-7946)
   enzyme: capsorubin synthase [Capsicum annuum], encoded by CCS (T459_18053)
3. antheraxanthin => capsanthin (EC 5.3.99.8; RXN-7947)
   enzyme: capsanthin synthase [Capsicum annuum], encoded by CCS (T459_18053)

Genes (4): NPQ2, ABA1, ABA2, CCS

Identifier: PWY-5174
Pathway class: C40 Carotenoid Biosynthesis
Linked pathways: antheraxanthin -> superpathway of carotenoid biosynthesis in plants
Expected taxonomic range: Spermatophyta
Expected taxonomic range: Magnoliopsida
References: PMID 11094161, 8444169, 7920703, 15012246, 12232210, 8485401, 10995282, 23008421, 1885603, 10205893

Summary:
General information on carotenoids:

Carotenoids with cyclic ends are integral constituents of plants, algae and cyanobacteria photosynthetic reaction centers [Goodwin80, Young93]. Animals, including humans, cannot synthesize carotenoids, although they are an essential source of retinoids and vitamin A. These isoprenoids pigments are lipid-soluble and are involved in a variety of functions including: protection against photooxidative stress through energy-dissipation of excess light absorbed by the antenna pigments; light-harvest for photosynthesis; the prominent lutein, as well as zeaxanthin, are involved in the reduction of cataract and macular degeneration; others are exploited as coloring agents in flowers and fruits to attract pollinators (and in industry as food colorant) and agents of seed dispersal; finally they are precursors for the plant growth hormone abscisic acid and vitamin A (for a succinct review of the applications of carotenoids, see [PMID 15012246]).

Carotenoids are C40 isoprenoids which consist of eight isoprene units and can be divided in two major groups: carotene and xanthophylls. Carotenes are linear or cyclized hydrocarbons such as lycopene, α-carotene and β-carotene. Xanthophylls are oxygenated derivatives (epoxy, keto or hydroxyl groups) of carotenes; for example: lutein, zeaxanthin. The carotenoid composition varies from species to species; the concentration and composition of xanthophylls are affected by light intensity and the accumulation of specific carotenoids in fruit and flower chromoplasts is a highly, developmentally regulated process [PMID 12232210, 8485401]. Important carotenoids variations are observed during fruit ripening (for review, see [PMID 10205893]). Higher plant chloroplasts typically accumulate lutein, β-carotene, violaxanthin and neoxanthin in the thylakoid membrane-bound photosystems [PMID 1885603]. β-Carotene is generally found in the reaction center where it plays a critical photoprotective role by quenching triplet chlorophyll and singlet oxygen, and can undergo rapid degradation during photooxidation [Young93a]. Adjacent to the reaction centers, in the core complex proteins, β-carotene and lutein can be found [PMID 1885603, 8444169]. Finally, the surrounding antenna complexes contain xanthophylls (lutein, violaxanthin and neoxanthin) [PMID 1885603, 8444169]. In the chromoplasts of ripening fruits and flower petals, and in the chloroplasts of senescing leaves, the carotenoids are found in membranes or in oil bodies or other structures within the stroma.

General information on paprika carotenoids:

Capsanthin and capsorubin are two disctinctive xanthophylls unique to the Capsicum family. They contain a 'cyclopentane' ring (cyclo- = ring; -pent- = five carbons; -ane = single bonds). These xanthophylls are responsible for the bright red colors of ripe peppers. The major red color in paprika ( Capsicum annuum, pepper) comes from the carotenoids capsanthin and capsorubin, while the yellow-orange color is from beta-carotene and violaxanthin [Reeves87]. Capsanthin which represents one of the major carotenoid in ripe pepper fruits, contributes up to 60% of the total carotenoids. Capsanthin and capsorubin increase proportionally with increased fruit maturation; capsanthin is the more stable of the two [Kanner77]. Both capsanthin and capsorubin have demonstrated significant antioxidant activity. A recent study found that capsanthin's radical-scavenging action was as strong as that of β-carotene, lutein, and zeaxanthin. In addition, it was shown to be more resistant to decomposition, and retained its antioxidant properties longer than the other carotenoids. About 70 - 80% of the capsanthin was found to be 'esterified' with various fatty acids; these esterified xanthophylls were also determined to have antioxidant properties [Matsufuji98].

Capsanthin and capsorubin
